Lamc3 (MGI:MGI:1344394)
GO-CAM causal activity model. Organism: Mus musculus.

Annotated activities:
- Lamc3 acts causally upstream of or within cell morphogenesis (part of cell differentiation (results in acquisition of features of Mueller cell); occurs in future diencephalon roof plate; results in morphogenesis of Mueller cell) [genetic interaction: PMID 19907020]
- Lamc3 acts causally upstream of or within visual perception [genetic interaction: PMID 19907020]
- Lamc3 acts causally upstream of or within retina development in camera-type eye (results in development of future diencephalon roof plate) [genetic interaction: PMID 19907020]
- Lamc3 acts causally upstream of or within astrocyte development (occurs in future diencephalon roof plate; results in development of Mueller cell) [genetic interaction: PMID 19907020]
Other statements:
- Lamc3 (located in basement membrane (part of embryo)) [direct assay: PMID 18757743]